Enzyme class EC 1.21.99.-: Oxidoreductases > Catalyzing the reaction X-H + Y-H = 'X-Y' > With other acceptors

Members:

- EC 1.21.99.1: beta-cyclopiazonate dehydrogenase. beta-cyclopiazonate + A = alpha-cyclopiazonate + AH2
- EC 1.21.99.2: Transferred entry: 1.21.98.1 (cyclic dehypoxanthinyl futalosine synthase)
- EC 1.21.99.3: thyroxine 5-deiodinase. 3,3',5'-triiodo-L-thyronine + iodide + A + H(+) = L-thyroxine + AH2
- EC 1.21.99.4: thyroxine 5'-deiodinase. 3,3',5-triiodo-L-thyronine + iodide + A + H(+) = L-thyroxine + AH2
- EC 1.21.99.5: tetrachloroethene reductive dehalogenase. trichloroethene + chloride + A + H(+) = tetrachloroethene + AH2
